MNXR94993: Transport of GABA

Reaction: 4-aminobutanoate [side 1] = 4-aminobutanoate [side 2]
Mass and charge balanced. Transport between compartments.
Compounds:
- 4-aminobutanoate (MNXM192; chebi:59888), C4H9NO2, charge 0, SMILES [NH3+]CCCC(=O)[O-]

The same reaction in each source database:
- BiGG 4ABUTtcn (Transport of GABA): 4-Aminobutanoate [nucleus] = 4-Aminobutanoate [cytosol]
- BiGG 4ABUTth (4-aminobutanoate transport via diffusion, chloroplast): 4-Aminobutanoate [chloroplast] = 4-Aminobutanoate [cytosol]
- BiGG 4ABUTtm (4 aminobutanoate mitochondrial transport via diffusion): 4-Aminobutanoate [mitochondrion] = 4-Aminobutanoate [cytosol]
- BiGG ABUTtex (4-aminobutyrate transport via diffusion (extracellular to periplasm)): 4-Aminobutanoate [periplasm] = 4-Aminobutanoate [extracellular]
- BiGG DM_4abut_c (DM 4abut): 4-Aminobutanoate [model boundary] = 4-Aminobutanoate [cytosol]
- BiGG DM_4abut_n (Demand for 4-Aminobutanoate, Nuclear): 4-Aminobutanoate [model boundary] = 4-Aminobutanoate [nucleus]
- BiGG EX_4abut_e (4-Aminobutanoate exchange): 4-Aminobutanoate [model boundary] = 4-Aminobutanoate [extracellular]
- BiGG SK_4abut_l (Sink 4abut): 4-Aminobutanoate [model boundary] = 4-Aminobutanoate [lysosome]
- Rhea 35035: 4-aminobutanoate(in) = 4-aminobutanoate(out)
- SABIO-RK 13098: 4-Aminobutanoate [inside] <=> 4-Aminobutanoate [outside]
- ModelSEED rxn08028 (4-aminobutyrate transport via diffusion (extracellular to periplasm); 4-aminobutanoate transport via diffusion; 4-aminobutyrate transport via diffusion; ABUTtex): GABA [inside] = GABA [outside]
- ModelSEED rxn09795 (4-aminobutanoate mitochondrial transport via diffusion; 4-aminobutanoate transport via diffusion; 4-aminobutyrate transport via diffusion; 4ABUTtm): GABA [inside] = GABA [outside]
- ModelSEED rxn11326 (4-aminobutanoate transport via diffusion; 4-aminobutyrate transport via diffusion; rll_536): GABA [inside] = GABA [outside]
- ModelSEED rxn34349 (4-aminobutanoate transport via diffusion, chloroplast; 4-aminobutanoate transport via diffusion; 4-aminobutyrate transport via diffusion; R_4ABUTth): GABA [inside] = GABA [outside]
- VMH 4ABUTtcn: 4-Aminobutanoate [cytosol] => 4-Aminobutanoate [nucleus]
- VMH 4ABUTtex: 4-Aminobutanoate [extracellular] => 4-Aminobutanoate [periplasm]
- VMH 4ABUTtm: 4-Aminobutanoate [cytosol] => 4-Aminobutanoate [mitochondrion]
